PA-N (cpd27774) in ModelSEED biochemistry

formula C30H10O4R16, charge 0; SMILES *c1cc2c(c(*)c1*)C(c1c(*)c(*)c(*)c3c1OC(c1c(*)c(*)c(*)c(*)c1*)C(O)C3)C(O)C(c1c(*)c(*)c(*)c(*)c1*)O2

Synonyms: a condensed tannin; a proanthocyanidin

MetaCyc PA-N

Formed in:
- CPD-10359 + CPD-10414 <=> 2 H+ + PA-N (rxn21046)
- O2 + 6 H+ + 2R-3S-Flavan-3-O-glucosides + 2R-3R-Flavan-3-O-glucosides <=> 2 H2O + 2 beta-D-Glucose + PA-N (rxn47395)